brazilin
Homo sapiens, Comparative Toxicogenomics Database, MeSH C044362

Brazilin results in increased expression of protein:
- BAX, BECN1 (PMID 28063998)

Brazilin results in decreased expression of protein:
- BCL2, SQSTM1 (PMID 28063998)

Brazilin results in increased expression of mRNA:
- BECN1 (PMID 28063998)

Brazilin results in increased activity of protein:
- CASP3 (PMID 28063998)

Brazilin results in increased expression of protein modified form:
- PARP1 (PMID 28063998)

Interactions in context:
- Acetylcysteine inhibits the reaction [brazilin results in increased expression of BECN1 protein] (PMID 28063998)
- BECN1 inhibits the reaction [brazilin results in increased activity of CASP3 protein] (PMID 28063998)
- BECN1 inhibits the reaction [brazilin results in increased expression of PARP1 protein modified form] (PMID 28063998)
- RELA protein promotes the reaction [brazilin results in increased expression of BECN1 mRNA] (PMID 28063998)
- RELA protein promotes the reaction [brazilin results in increased expression of BECN1 protein] (PMID 28063998)
- Acetylcysteine promotes the reaction [brazilin results in increased activity of CASP3 protein] (PMID 28063998)
- bafilomycin A1 promotes the reaction [brazilin results in increased activity of CASP3 protein] (PMID 28063998)
- bafilomycin A1 promotes the reaction [brazilin results in increased expression of PARP1 protein modified form] (PMID 28063998)
- RELA protein promotes the reaction [brazilin results in decreased expression of SQSTM1 protein] (PMID 28063998)
- Acetylcysteine inhibits the reaction [brazilin results in decreased expression of SQSTM1 protein] (PMID 28063998)

Effects on cell and tissue processes:
- brazilin results in increased lysosomal lumen pH elevation, in A549 Cells, Endosomes (PMID 34138966)
- BECN1 inhibits the reaction [brazilin results in increased positive regulation of apoptotic process], in Tongue, Epithelial Cells, Cell Line, Tumor (PMID 28063998)
- brazilin results in increased positive regulation of apoptotic process, in Tongue, Epithelial Cells, Cell Line, Tumor (PMID 28063998)
- BECN1 promotes the reaction [brazilin results in increased positive regulation of autophagosome assembly], in Tongue, Epithelial Cells, Cell Line, Tumor (PMID 28063998)
- brazilin results in increased positive regulation of autophagosome assembly, in Tongue, Epithelial Cells, Cell Line, Tumor (PMID 28063998)
- Acetylcysteine inhibits the reaction [[brazilin results in increased positive regulation of NF-kappaB transcription factor activity] which results in increased positive regulation of autophagy], in Tongue, Epithelial Cells, Cell Line, Tumor (PMID 28063998)
- [brazilin results in increased positive regulation of NF-kappaB transcription factor activity] which results in increased positive regulation of autophagy, in Tongue, Epithelial Cells, Cell Line, Tumor (PMID 28063998)
- brazilin results in decreased positive regulation of cell population proliferation, in Tongue, Epithelial Cells, Cell Line, Tumor (PMID 28063998)
- Acetylcysteine inhibits the reaction [brazilin results in increased positive regulation of NF-kappaB transcription factor activity], in Tongue, Epithelial Cells, Cell Line, Tumor (PMID 28063998)
- brazilin results in increased positive regulation of NF-kappaB transcription factor activity, in Tongue, Epithelial Cells, Cell Line, Tumor (PMID 28063998)
- [brazilin results in increased positive regulation of NF-kappaB transcription factor activity] which results in increased expression of BECN1 mRNA, in Tongue, Epithelial Cells, Cell Line, Tumor (PMID 28063998)
- Acetylcysteine inhibits the reaction [brazilin results in increased positive regulation of NIK/NF-kappaB signaling], in Tongue, Epithelial Cells, Cell Line, Tumor (PMID 28063998)
- Acetylcysteine inhibits the reaction [[brazilin results in increased positive regulation of NIK/NF-kappaB signaling] which affects the localization of RELA protein], in Tongue, Epithelial Cells, Cell Line, Tumor (PMID 28063998)
- brazilin results in increased positive regulation of NIK/NF-kappaB signaling, in Tongue, Epithelial Cells, Cell Line, Tumor (PMID 28063998)
- [brazilin results in increased positive regulation of NIK/NF-kappaB signaling] which affects the localization of RELA protein, in Tongue, Epithelial Cells, Cell Line, Tumor (PMID 28063998)
- Acetylcysteine inhibits the reaction [brazilin results in increased positive regulation of reactive oxygen species biosynthetic process], in Tongue, Epithelial Cells, Cell Line, Tumor (PMID 28063998)
- brazilin results in increased positive regulation of reactive oxygen species biosynthetic process, in Tongue, Epithelial Cells, Cell Line, Tumor (PMID 28063998)
- Acetylcysteine inhibits the reaction [brazilin results in increased protein lipidation involved in autophagosome assembly], in Tongue, Epithelial Cells, Cell Line, Tumor (PMID 28063998)
- BECN1 promotes the reaction [brazilin results in increased protein lipidation involved in autophagosome assembly], in Tongue, Epithelial Cells, Cell Line, Tumor (PMID 28063998)
- brazilin results in increased protein lipidation involved in autophagosome assembly, in Tongue, Epithelial Cells, Cell Line, Tumor (PMID 28063998)
- RELA protein promotes the reaction [brazilin results in increased protein lipidation involved in autophagosome assembly], in Tongue, Epithelial Cells, Cell Line, Tumor (PMID 28063998)
- brazilin results in decreased viral entry into host cell, in A549 Cells (PMID 34138966)
